Organism: Homo sapiens
Source: PhosphoSitePlus regulatory sites

Modified sites with a known effect (1):
- S385 phosphorylation: NSKERHNsVECLDGL | function: activity, induced | PMID 19151997

Protein: KCNJ3 (potassium inwardly rectifying channel subfamily J member 3)
Protein type: Channel, potassium; Membrane protein, integral; Membrane protein, multi-pass
UniProt: P48549
